Kinetic measurements of one enzymatic reaction
Cavia porcellus: protein-glutamine gamma-glutamyltransferase (EC 2.3.2.13), Q7M0F8. Source: Tissue transglutaminase acylation: Proposed role of conserved active site Tyr and Trp residues revealed by molecular modeling of peptide substrate binding (PMID 15010546).
  forward direction; tissue liver; rate law Ping Pong (modified); pH 7, 37 °C; concentration(Benzyloxycarbonyl-Gln-Gly) 0.00064 to 0.016 M, kcat/Km(Benzyloxycarbonyl-Gln-Gly) 500 M^-1 s^-1, Km(Benzyloxycarbonyl-Gln-Gly) 0.0032 ± 0.0005 M, kcat 1.6 s^-1

Reaction: N,N-Dimethyl-1,4-phenylenediamine + Benzyloxycarbonyl-Gln-Gly <-> NH3 + Protein N5-alkylglutamine (SABIO-RK)
MetaNetX Reaction: MNXR132973